A biosynthetic gene cluster
Organism: Streptococcus suis (NCBI taxon 1307)
Biosynthetic class: ribosomal, RiPP
Locus: FIHN01000001.1, positions 217411-226238. Evidence linking the locus to the compound: Heterologous expression
Annotation: completeness unknown, quality questionable.

Genes, in cluster order
- phoR (ERS132427_00205, CYV09467.1): NisK. predicted role: regulatory; EC 2.7.13.3
- arlR_1 (ERS132427_00206, CYV09491.1): NisR. predicted role: regulatory
- ERS132427_00207 (CYV09504.1): membrane protein
- ERS132427_00208 (CYV09523.1): membrane protein
- ecsA_2 (ERS132427_00209, CYV09544.1): ABC transporter ATP-binding protein. predicted role: transport
- lmrA (ERS132427_00210, CYV09559.1): ABC transporter NBP/MSD fusion protein. predicted role: biosynthetic; domains PF13471; EC 3.6.3.44
- ERS132427_00211 (CYV09580.1): SynChlorMet cassette protein ScmD. predicted role: biosynthetic, additional; domains Stand_Alone_Lasso_RRE, Subtilosin_rSAM_RRE, PF05402, Thurincin_rSAM_RRE
- ERS132427_00212 (CYV09597.1): asparagine synthetase. predicted role: biosynthetic; domains Asn_synthase
- ERS132427_00213 (CYV09608.1): Uncharacterised protein
- ERS132427_00214 (CYV09633.1): Uncharacterised protein

References: PMID 34597519, doi:10.1021/acs.jnatprod.1c00514

This cluster makes cochonodin I (MIBiG BGC0002575).

Compounds
- cochonodin I